Data on one enzyme class from the literature (BRENDA) (part 5 of 5)

pH optimum:
- 10.5 (at 60°C); Sulfurisphaera tokodaii [Ito 2012]
- 6.5 (assay at); Saccharolobus solfataricus [Kouril 2013]
- 7 (oxidation of D-glyceraldehyde-3-phosphate); Thermoproteus tenax [Hensel 1987]
- 7.5 (assay at); Saccharolobus solfataricus [Jones 1995]
- 7.7 (native enzyme, reaction with NADPH); Chlamydomonas reinhardtii [Graciet 2003]
- 7.8 (native and recombinant enzyme, reaction with NADH); Chlamydomonas reinhardtii [Graciet 2003]
- 7.9 (activity assay); Chlamydomonas reinhardtii, Spinacia oleracea [Lebreton 2006, Sparla 2005]
- 7.9 (recombinant enzyme, reaction with NADPH); Chlamydomonas reinhardtii [Graciet 2003]
- 8 (assay at); Bacillus subtilis [Wang 2013]
- 8 (reduction of 3-phospho-D-glyceroyl phosphate); Thermoproteus tenax [Hensel 1987]
- 8-8.8 (both directions); Spinacia oleracea [Ferri 1978]
- 8.3 (activity assay); Triticum aestivum [Chernyadev 2006]
- 8.4; Methanothermobacter thermautotrophicus [Zeikus 1977]
- 8.5 (both directions); Saccharolobus solfataricus [Russo 1995]
- 8.5-8.8; Pisum sativum [Gibbs 1955]

pH range:
- 7-9.1 (pH 7.0: about 40% of maximal activity, pH 9.1: about 90% of maximal activity); Pisum sativum [Gibbs 1955]

Temperature optimum:
- 25 °C (activity assay); Spinacia oleracea [Sparla 2005]
- 30 °C (activity assay); Triticum aestivum, Chlamydomonas reinhardtii [Chernyadev 2006, Lebreton 2006]
- 37 °C (assay at); Methanococcus maripaludis, Bacillus subtilis [Yu 1994, Wang 2013]
- 50 °C (assay at); Saccharolobus solfataricus [Jones 1995]
- 70 °C (assay at); Saccharolobus solfataricus [Kouril 2013]
- 87 °C; Saccharolobus solfataricus [Russo 1995]
- 95 °C; Sulfurisphaera tokodaii [Ito 2012]

pI:
- 6.67 (sequence calculation, isozyme GAPA1); Arabidopsis thaliana [Corpas 2021]
- 7.79 (sequence calculation, isozyme GAPA2); Arabidopsis thaliana [Corpas 2021]

Thermal stability:
- sodium chloride, potassium chloride, sodium sulfate, potassium sulfate, sodium phosphate, potassium phosphate, sodium citrate and potassium citrate stabilize against thermal inactivation at 104°C. K+ is more effective than Na+ with respect to anion; Pyrococcus woesei [Zwickl 1990]
- the efficiency of salts stabilizing against thermal inactivation at a specific ionic strength decrease in the order: potassium phosphate, sodium phosphate, potassium sulfate, sodium sulfate, sodium citrate, potassium chloride, sodium chloride; Methanothermus fervidus [Fabry 1987]
- 100 °C (half-life: 35 min); Thermoproteus tenax [Hensel 1987]
- 100 °C (half-life: 44 min); Pyrococcus woesei [Zwickl 1990]
- 104 °C (half-life: 9 min without stabilizer, stable for 30 min in presence of 250 mM potassium citrate); Pyrococcus woesei [Zwickl 1990]
- 60 °C (inactivation above); Methanothermobacter thermautotrophicus [Zeikus 1977]
- 70 °C (40 min, stable); Saccharolobus solfataricus [Russo 1995]
- 75 °C (stable up to); Methanothermus fervidus [Fabry 1987]
- 80 °C (activity half-life: 17 h. The thermostability of the enzyme can be attributed to a combination of an ion pair cluster and an intrasubunit disulfide bond); Saccharolobus solfataricus [Isupov 1999]
- 80 °C (half life: 17 h); Saccharolobus solfataricus [Jones 1995]
- 87 °C (half-life: 45 min); Saccharolobus solfataricus [Russo 1995]
- 90 °C (stabilized by NADP+ and at high ionic strength up to 90°C); Methanothermus fervidus [Fabry 1987]
- 95 °C (30 min, complete inactivation); Saccharolobus solfataricus [Russo 1995]
- 96 °C (half-life: 130 min); Thermoproteus tenax [Hensel 1987]
- 97 °C (half-life: 65 min); Pyrococcus woesei [Zwickl 1990]

Stability:
- the enzyme is stabilized by glycerol, several salts, especially sodium or potassium phosphate; Thermoproteus tenax [Hensel 1987]

Storage:
- 4°C, GAPDH I is stable for several months, GAPDH II and GAPDH III spontaneously lose activity; Spinacia oleracea [Iadarola 1983]
- 4°C, pH 8.5, protein concentration 2.5 mg/ml, apoprotein, complete loss of activity after 48 h; Spinacia oleracea [Ferri 1978]

Oxidation stability:
- oxidation typically leads to about 50% inhibition of the NADPH-dependent activity; Spinacia oleracea [Fermani 2007]
- very sensitive to modification by H2O2, NAD+ promotes inactivation; Oryctolagus cuniculus [Arutyunov 2003]

Crystal structure:
- crystal structure of the non-regulatory A(4) isoform of glyceraldehyde-3-phosphate dehydrogenase complexed with NADP+; Spinacia oleracea [Ripamonti 2001]
- crystallized from ammonium sulfate to produce crystals that diffract to 2.4 A with a space group of P4(3)2(1)2 or P4(1)2(1)2; Saccharolobus solfataricus [Fleming 1998]
- determination of the crystal structure of the apoenzyme by multiple isomorphous replacement at 2.05 A resolution, hanging drop technique. The crystals belong to space group P4(1)2(1)2 or its enantiomorph with cell dimensions a = b = 102.3 A, c = 181.6 A, which contract upon cryocooling at 100 K to a = b = 101.6 A, c = 179.9 A. The asymmetric unit contains two subunits with a molecular mass of 37611 Da; Saccharolobus solfataricus [Isupov 1999]
- hanging-drop vapour-diffusion method is used to grow crystals of recombinant A4-GAPDH, T33A and S188A A4-GAPDH mutants complexed with NADP+; Spinacia oleracea [Sparla 2004]
- in presence and absence of NADP+, to 2.6 A and 1.74 A resolution, respectively; Helicobacter pylori [Elliott 2008]
- molecular docking of ferredoxin-NADP-reductase EC 1.18.1.2 and GAPD. enzymes are able to form at least two different complexes, one involving a single GAPD monomer and an ferredoxin-NADP-reductase monomer or dimer. The amino acid residues located at the putative interface are highly conserved on the chloroplastic forms of both enzymes. The other potential complex involves the GAPD A2B2 tetramer and an FNR monomer or dimer. Ferredoxin is able to interact with FNR in either complex; Spinacia oleracea [Negi 2008]
- sitting drop vapour diffusion method with 2.0-2.5 M or 1.5-1.2 M ammonium sulfate and 0.1 M potassium phosphate (pH 7.0-8.0); Spinacia oleracea [Fermani 2007]
- the crystal structure of apo-glyceraldehyde-3-phosphate dehydrogenase is solved by molecular replacement and refined to an R of 21.7% and Rfree of 27.5% at 2.9 A resolution; Synechococcus sp. [Kitatani 2006b]
- the structure of NADP-dependent GAPDH in complex with NADP is solved by molecular replacement and refined to an R factor of 19.1% and a free R factor of 24% at 2.5 A resolution; Synechococcus elongatus PCC 7942 = FACHB-805 [Kitatani 2006a]
- two crystal forms of the A4-GAPDH isoform are used to solve the structure of the apo form to a resolution of 3.0 A; Spinacia oleracea [Camara-Artigas 2006]

Cloning:
- cloned in vector pJF118EH and expressed in Escherichia coli; Methanothermus fervidus [Fabry 1988]
- expressed in Escherichia coli; Spinacia oleracea, Clostridium acetobutylicum [Fermani 2007, Lee 2013]
- expressed in Escherichia coli BL21(DE3) cells; Chlamydomonas reinhardtii [Erales 2011]
- expressed in Escherichia coli C43 (DE3) cells; Sulfurisphaera tokodaii [Ito 2012]
- expressed in Saccharomyces cerevisiae mutant AG2 with deletion of NAD+-dependent glycerol-3-phosphate dehydrogenase gene GPD2; Kluyveromyces lactis [Guo 2011]
- expression in Escherichia coli; Helicobacter pylori, Saccharolobus solfataricus [Elliott 2008, Kouril 2013]
- expression in Escherichia coli BL21; Spinacia oleracea [Sparla 2004]
- expression in Escherichia coli. The phosphoglycerate kinase and glyceraldehyde-3-phosphate dehydrogenase genes from Sulfolobus solfataricus overlap by 8-bp; Saccharolobus solfataricus [Jones 1995]
- gene GAPA1; Arabidopsis thaliana [Corpas 2021]
- gene GAPA2; Arabidopsis thaliana [Corpas 2021]
- gene gapB, recombinant overexpression in and complementation of Escherichia coli gapA-deficient strain MG1655 gapA::Tn10, gene gapB is expressed from plasmid pDHC29 under the Plac promoter control, coexpression with Escherichia coli gene nadK encoding the NAD kinase, genes gapB and nadk are grouped as a single operon; Bacillus subtilis [Wang 2013]
- into the pET29 vector for expression in Escherichia coli BL21DE3 cells; Spinacia oleracea [Sparla 2005]
- into the pJC45Flag vector for expression in the Escherichia coli strain PAPlaclQ DE3, into the vaccination vector pcDNA3.1+ for transformation of DH5alpha cells; Onchocerca volvulus [Erttmann 2005]
- overexpression in Escherichia coli; Chlamydomonas reinhardtii, Saccharolobus solfataricus [Graciet 2003, Isupov 1999, Fleming 1998]
- phylogenetic analysis; Asterionella formosa [Mekhalfi 2014]

Purification:
- 2 isoenzymes: 1 and 2; Hordeum vulgare, Spinacia oleracea, Pisum sativum [Cerff 1979a]
- 3 enzyme forms: GAPDH I, GAPDH II, GAPDH III; Spinacia oleracea [Iadarola 1983]
- by Ni2+ chelate chromatography and pH-shift under denaturating conditions; Onchocerca volvulus [Erttmann 2005]
- cell-free preparations for measuring the enzyme activities are obtained; Triticum aestivum [Chernyadev 2006]
- DEAE Trisacryl column chromatography; Chlamydomonas reinhardtii [Erales 2011]
- gel filtration; Galdieria sulphuraria [Oesterhelt 2007]
- heat treatment at 80°C is an effective first step in the purification of these recombinant enzymes from extracts of the Escherichia coli host; Saccharolobus solfataricus [Jones 1995]
- HisTrap column chromatography and Superdex 200 gel filtration; Sulfurisphaera tokodaii [Ito 2012]
- native and recombinant enzyme; Spinacia oleracea [Sparla 2004]
- purified from spinach leaves; Spinacia oleracea [Camara-Artigas 2006]
- recombinant and native GAPDH are purified to apparent homogeneity from Escherichia coli cells and Chlamydomonas reinhardtii, respectively; Chlamydomonas reinhardtii [Lebreton 2006]
- the GAPDHCP12FNR complex is purified using ion exchange chromatography and gel filtration, followed by complex dissociation with 20 mM DTT for 20 min at 30°C, and gel filtration to about 86% purity, all steps in presence of NADPH; Asterionella formosa [Mekhalfi 2014]
- using a Q-Sepharose HP and a MonoQ anion-exchange column; Spinacia oleracea [Sparla 2005]

Application:
- medicine (Onchocerca volvulus antigens possibly involved in protection against human onchocerciasis, GAPDH as a therapeutic target in helminth infections); Onchocerca volvulus [Erttmann 2005]
- medicine (results suggest that GAPDH may have a common role in modulating the pathophysiology of polyQ diseases like the Huntington desease); Mus musculus, Homo sapiens [Bae 2006]
- medicine (the results suggest that GAPDH is an active regulator in the phosphoinositide-mediated signaling pathway and a potential new target for insulin resistance treatment, diabetes, obesity and aging research); Oryctolagus cuniculus, Caenorhabditis elegans [Min 2007]

Enzyme: EC 1.2.1.13: glyceraldehyde-3-phosphate dehydrogenase (NADP+) (phosphorylating).
Names used:
- A2B2-GAPDH (fully active enzyme); Spinacia oleracea [Fermani 2007]
- A2B2-glyceraldehyde-3-phosphate dehydrogenase; Spinacia oleracea [Fermani 2007]
- A4 glyceraldehyde 3-phosphate dehydrogenase; Chlamydomonas reinhardtii [Graciet 2003]
- A4-GAPDH; Spinacia oleracea [Sparla 2004]
- At1g12900; Arabidopsis thaliana [Corpas 2021]
- At3g26650; Arabidopsis thaliana [Corpas 2021]
- D-glyceraldehyde-3-phosphate dehydrogenase; Spinacia oleracea [Camara-Artigas 2006]
- GapA; Triticum aestivum, Corynebacterium glutamicum [Chernyadev 2006, Omumasaba 2005]
- GapA (isozyme); Galdieria sulphuraria [Oesterhelt 2007]
- GapA-1; Arabidopsis thaliana [Marri 2005]
- GAPA1; Arabidopsis thaliana [Corpas 2021]
- GAPA2; Arabidopsis thaliana [Corpas 2021]
- GapB; Triticum aestivum, Corynebacterium glutamicum, Bacillus anthracis, Bacillus subtilis [Chernyadev 2006, Omumasaba 2005, Matta 2010, Wang 2013]
- GAPC; Clostridium acetobutylicum [Lee 2013]
- GAPD; Pisum sativum [Negi 2008]
- GAPDH; Chlamydomonas reinhardtii, Spinacia oleracea, Synechococcus sp., Triticum aestivum, Mus musculus, Homo sapiens, Rattus norvegicus, Chlorocebus aethiops, Onchocerca volvulus, Corynebacterium glutamicum, Oryctolagus cuniculus, Caenorhabditis elegans, Arthrospira platensis, Nicotiana tabacum, Saccharolobus solfataricus, Sulfurisphaera tokodaii, Thermococcus kodakarensis, Asterionella formosa [Graciet 2003, Graciet 2004, Sparla 2002, Camara-Artigas 2006, Kitatani 2006b, Chernyadev 2006, Yamaji 2005, Erttmann 2005, Lebreton 2006, Omumasaba 2005, Min 2007, Sparla 2005, Bae 2006, Bolychevtseva 2007, Hald 2008, Isupov 1999, Erales 2011, Kouril 2013, Ito 2012, Matsubara 2011, Mekhalfi 2014]
- GAPDH (A4); Chlamydomonas reinhardtii [Lebreton 2006]
- glyceraldehyde-3-dehydrogenase; Synechococcus sp. [Kitatani 2006b]
- glyceraldehyde-3-P dehydrogenase; Pisum sativum [Anderson 2005]
- glyceraldehyde-3-phosphate dehhydrogenase (NADP+) (phoshphorylating); Triticum aestivum, Corynebacterium glutamicum [Chernyadev 2006, Omumasaba 2005]
- glyceraldehyde-3-phosphate dehydrogenase; Pisum sativum, Mus musculus, Homo sapiens, Rattus norvegicus, Chlorocebus aethiops, Onchocerca volvulus, Chlamydomonas reinhardtii, Oryctolagus cuniculus, Caenorhabditis elegans, Spinacia oleracea, Saccharolobus solfataricus [Anderson 2005, Yamaji 2005, Erttmann 2005, Lebreton 2006, Min 2007, Sparla 2005, Bae 2006, Arcari 1993, Jones 1995, Fleming 1998]
- glyceraldehyde-3-phosphate dehydrogenase (NADP+); Spinacia oleracea, Synechococcus elongatus PCC 7942 = FACHB-805 [Camara-Artigas 2006, Kitatani 2006a]
- GraP-DH; Saccharolobus solfataricus [Jones 1995]
- NADP(H)-glyceraldehyde-3-phosphate dehydrogenase; Arthrospira platensis [Bolychevtseva 2007]
- NADP+-dependent gapB; Bacillus subtilis [Wang 2013]
- NADP+-dependent glyceraldehyde-3-phosphate dehydrogenase; Kluyveromyces lactis [Guo 2011]
- NADP+-GAPDH; Kluyveromyces lactis [Guo 2011]
- NADP-dependent GAPDH; Clostridium acetobutylicum, Arabidopsis thaliana [Lee 2013, Corpas 2021]
- NADP-dependent glyceradehdye-3-phosphate dehydrogenase; Clostridium acetobutylicum [Lee 2013]
- NADP-dependent glyceraldehyde 3-phosphate dehydrogenase; Galdieria sulphuraria [Oesterhelt 2007]
- NADP-G3PDH; Triticum aestivum, Oryza sativa [Khan 2020]
- NADP-GAPDH; Kluyveromyces lactis, Synechococcus elongatus PCC 7942 = FACHB-805, Galdieria sulphuraria, Arabidopsis thaliana [Verho 2002, Kitatani 2006a, Oesterhelt 2007, Corpas 2021]
- NADP-glyceraldehyde-3-phosphate dehydrogenase; Arabidopsis thaliana, Triticum aestivum, Oryza sativa [Corpas 2021, Khan 2020]
- NADPH-glyceraldehyde-3-phosphate dehydrogenase; Chlamydomonas reinhardtii [Erales 2011]
- NAPD-linked glyceraldehyde-3-P dehydrogenase; Pisum sativum [Negi 2008]
- Ov-GAPDH; Onchocerca volvulus [Erttmann 2005]
- phosphorylating GAP dehydrogenase; Sulfurisphaera tokodaii, Thermococcus kodakarensis [Ito 2012, Matsubara 2011]
- phosphorylating glyceraldehyde-3-phosphate dehydrogenase; Kluyveromyces lactis [Verho 2002]
- photosynthetic GAPDH; Arabidopsis thaliana [Marri 2005]
- SSO0528 (locus name); Saccharolobus solfataricus [Kouril 2013]

References:
[Zwickl 1990] Zwickl, P.; Fabry, S.; Bogedain, C.; Haas, A.; Hensel, R. Glyceraldehyde-3-phosphate dehydrogenase from the hyperthermophilic archaebacterium Pyrococcus woesei: characterization of the enzyme, cloning and sequencing of the gene, and expression in Escherichia coli (1990), J. Bacteriol., 172, 4329-4338.
[Fabry 1987] Fabry, S.; Hensel, R. Purification and characterization of D-glyceraldehyde-3-phosphate dehydrogenase from the thermophilic archaebacterium Methanothermus fervidus (1987), Eur. J. Biochem., 165, 147-155.
[Fabry 1988] Fabry, S.; Lehmacher, A.; Bode, W.; Hensel, R. Expression of the glyceraldehyde-3-phosphate dehydrogenase gene from the extremely thermophilic archaebacterium Methanothermus fervidus in E. coli. Enzyme purification, crystallization, and preliminary crystal data (1988), FEBS Lett., 237, 213-217.
[Hensel 1987] Hensel, R.; Laumann, S.; Lang, J.; Heumann, H.; Lottspeich, F. Characterization of two D-glyceraldehyde-3-phosphate dehydrogenases from the extremely thermophilic archaebacterium Thermoproteus tenax (1987), Eur. J. Biochem., 170, 325-333.
[Russo 1995] Russo, A.D.; Rullo, R.; Masullo, M.; Ianniciello, G.; Arcari, P.; Bocchini, V. Glyceraldehyde 3-phosphate dehydrogenase in the hyperthermophilic archaeon Sulfolobus solfataricus: characterization and significance in glucose metabolism (1995), Biochem. Mol. Biol. Int., 36, 123-135.
[Ripamonti 2001] Ripamonti, F.S.; Sabatino, P.; Zanotti, G.; Scagliarini, S.; Sparla, F.; Trost, P. Crystal structure of the non-regulatory A(4) isoform of spinach chloroplast glyceraldehyde-3-phosphate dehydrogenase complexed with NADP+ (2001), J. Mol. Biol., 314, 527-542.
[Iadarola 1983] Iadarola, P.; Zapponi, M.C.; Ferri, G. Molecular forms of chloroplast glyceraldehyde-3-P-dehydrogenase (1983), Experientia, 39, 50-52.
[Cerff 1979a] Cerff, R. Quaternary structure of higher plant glyceraldehyde-3-phosphate dehydrogenases (1979), Eur. J. Biochem., 94, 243-247.
[Ferri 1978] Ferri, G.; Comerio, G.; Iadarola, P.; Zapponi, M.C.; Speranza, M.L. Subunit structure and activity of glyceraldehyde-3-phosphate dehydrogenase from spinach chloroplasts (1978), Biochim. Biophys. Acta, 522, 19-31.
[Zeikus 1977] Zeikus, J.G.; Fuchs, G.; Kenealy, W.; Thauer, R.K. Oxidoreductases involved in cell carbon synthesis of Methanobacterium thermoautotrophicum (1977), J. Bacteriol., 132, 604-613.
[Gibbs 1955] Gibbs, M. TPN triosephosphate dehydrogenase from plant tissue (1955), Methods Enzymol., 1, 411-415.
[Arutyunov 2003] Arutyunov, D.Y.; Muronetz, V.I. The activation of glycolysis performed by the non-phosphorylating glyceraldehyde-3-phosphate dehydrogenase in the model system (2003), Biochem. Biophys. Res. Commun., 300, 149-154.
[Verho 2002] Verho, R.; Richard, P.; Jonson, P.H.; Sundqvist, L.; Londesborough, J.; Penttila, M. Identification of the first fungal NADP-GAPDH from Kluyveromyces lactis (2002), Biochemistry, 41, 13833-13838.
[Graciet 2003] Graciet, E.; Lebreton, S.; Camadro, J.M.; Gontero, B. Characterization of native and recombinant A4 glyceraldehyde 3-phosphate dehydrogenase. Kinetic evidence for confromation changes upon association with the small protein CP12 (2003), Eur. J. Biochem., 270, 129-136.
[Graciet 2004] Graciet, E.; Mulliert, G.; Lebreton, S.; Gontero, B. Involvement of two positively charged residues of Chlamydomonas reinhardtii glyceraldehyde-3-phosphate dehydrogenase in the assembly process of a bi-enzyme complex involved in CO2 assimilation (2004), Eur. J. Biochem., 271, 4737-4744.
[Sparla 2002] Sparla, F.; Pupillo, P.; Trost, P. The C-terminal extension of glyceraldehyde-3-phosphate dehydrogenase subunit B acts as an autoinhibitory domain regulated by thioredoxins and nicotinamide adenine dinucleotide (2002), J. Biol. Chem., 277, 44946-44952.
[Marri 2005] Marri, L.; Sparla, F.; Pupillo, P.; Trost, P. Co-ordinated gene expression of photosynthetic glyceraldehyde-3-phosphate dehydrogenase, phosphoribulokinase, and CP12 in Arabidopsis thaliana (2005), J. Exp. Bot., 56, 73-80.
[Sparla 2004] Sparla, F.; Fermani, S.; Falini, G.; Zaffagnini, M.; Ripamonti, A.; Sabatino, P.; Pupillo, P.; Trost, P. Coenzyme site-directed mutants of photosynthetic A4-GAPDH show selectively reduced NADPH-dependent catalysis, similar to regulatory AB-GAPDH inhibited by oxidized thioredoxin (2004), J. Mol. Biol., 340, 1025-1037.
[Anderson 2005] Anderson, L.E.; Gatla, N.; Carol, A.A. Enzyme co-localization in pea leaf chloroplasts: glyceraldehyde-3-P dehydrogenase, triose-P isomerase, aldolase and sedoheptulose bisphosphatase (2005), Photosynth. Res., 83, 317-328.
[Camara-Artigas 2006] Camara-Artigas, A.; Hirasawa, M.; Knaff, D.B.; Wang, M.; Allen, J.P. Crystallization and structural analysis of GADPH from Spinacia oleracea in a new form (2006), Acta Crystallogr. Sect. F, 62, 1087-1092.
[Kitatani 2006a] Kitatani, T.; Nakamura, Y.; Wada, K.; Kinoshita, T.; Tamoi, M.; Shigeoka, S.; Tada, T. Structure of NADP-dependent glyceraldehyde-3-phosphate dehydrogenase from Synechococcus PCC7942 complexed with NADP (2006), Acta Crystallogr. Sect. F, 62, 315-319.
[Kitatani 2006b] Kitatani, T.; Nakamura, Y.; Wada, K.; Kinoshita, T.; Tamoi, M.; Shigeoka, S.; Tada, T. Structure of apo-glyceraldehyde-3-phosphate dehydrogenase from Synechococcus PCC7942 (2006), Acta crystallogr. Sect. F, 62, 727-730.
[Chernyadev 2006] Chernyadev, I.I.; Monakhova, O.F. Activity of NADP-dependent glyceraldehyde-phosphate dehydrogenase and phosphoenolpyruvate carboxylase in wheat leaves under water stress (2006), Appl. Biochem. Microbiol., 42, 312-319.
[Yamaji 2005] Yamaji, R.; Chatani, E.; Harada, N.; Sugimoto, K.; Inui, H.; Nakano, Y. Glyceraldehyde-3-phosphate dehydrogenase in the extracellular space inhibits cell spreading (2005), Biochim. Biophys. Acta, 1726, 261-271.
[Erttmann 2005] Erttmann, K.D.; Kleensang, A.; Schneider, E.; Hammerschmidt, S.; Buettner, D.W.; Gallin, M. Cloning, characterization and DNA immunization of an Onchocerca volvulus glyceraldehyde-3-phosphate dehydrogenase (Ov-GAPDH) (2005), Biochim. Biophys. Acta, 1741, 85-94.
[Lebreton 2006] Lebreton, S.; Andreescu, S.; Graciet, E.; Gontero, B. Mapping of the interaction site of CP12 with glyceraldehyde-3-phosphate dehydrogenase from Chlamydomonas reinhardtii. Functional consequences for glyceraldehyde-3-phosphate dehydrogenase (2006), FEBS J., 273, 3358-3369.
[Omumasaba 2005] Omumasaba, C.A.; Okai, N.; Inui, M.; Yukawa, H. Corynebacterium glutamicum glyceraldehyde-3-phosphate dehydrogenase isoforms with opposite, ATP-dependent regulation (2005), J. Mol. Microbiol. Biotechnol., 8, 91-103.
[Min 2007] Min, J.; Kyung Kim, Y.; Cipriani, P.G.; Kang, M.; Khersonsky, S.M.; Walsh, D.P.; Lee, J.Y.; Niessen, S.; Yates, J.R.; Gunsalus, K.; Piano, F.; Chang, Y.T. Forward chemical genetic approach identifies new role for GAPDH in insulin signaling (2007), Nat. Chem. Biol., 3, 55-59.
[Sparla 2005] Sparla, F.; Zaffagnini, M.; Wedel, N.; Scheibe, R.; Pupillo, P.; Trost, P. Regulation of photosynthetic GAPDH dissected by mutants (2005), Plant Physiol., 138, 2210-2219.
[Bae 2006] Bae, B.I.; Hara, M.R.; Cascio, M.B.; Wellington, C.L.; Hayden, M.R.; Ross, C.A.; Ha, H.C.; Li, X.J.; Snyder, S.H.; Sawa, A. Mutant huntingtin: nuclear translocation and cytotoxicity mediated by GAPDH (2006), Proc. Natl. Acad. Sci. USA, 103, 3405-3409.
[Bolychevtseva 2007] Bolychevtseva, Y.V.; Terekhova, I.V.; Roegner, M.; Karapetyan, N.V. Effects of oxygen and photosynthesis carbon cycle reactions on kinetics of P700 redox transients in cyanobacterium Arthrospira platensis cells (2007), Biochemistry, 72, 275-281.
[Hald 2008] Hald, S.; Nandha, B.; Gallois, P.; Johnson, G.N. Feedback regulation of photosynthetic electron transport by NADP(H) redox poise (2008), Biochim. Biophys. Acta, 1777, 433-440.
[Negi 2008] Negi, S.S.; Carol, A.A.; Pandya, S.; Braun, W.; Anderson, L.E. Co-localization of glyceraldehyde-3-phosphate dehydrogenase with ferredoxin-NADP reductase in pea leaf chloroplasts (2008), J. Struct. Biol., 161, 18-30.
[Oesterhelt 2007] Oesterhelt, C.; Klocke, S.; Holtgrefe, S.; Linke, V.; Weber, A.P.; Scheibe, R. Redox regulation of chloroplast enzymes in Galdieria sulphuraria in view of eukaryotic evolution (2007), Plant Cell Physiol., 48, 1359-1373.
[Fermani 2007] Fermani, S.; Sparla, F.; Falini, G.; Martelli, P.L.; Casadio, R.; Pupillo, P.; Ripamonti, A.; Trost, P. Molecular mechanism of thioredoxin regulation in photosynthetic A2B2-glyceraldehyde-3-phosphate dehydrogenase (2007), Proc. Natl. Acad. Sci. USA, 104, 11109-11114.
[Elliott 2008] Elliott, P.R.; Evans, D.; Greenwood, J.A.; Moody, P.C. Expression, purification, crystallization and preliminary X-ray analysis of an NADP-dependent glyceraldehyde-3-phosphate dehydrogenase from Helicobacter pylori (2008), Acta Crystallogr. Sect. F, 64, 723-726.
[Guo 2011] Guo, Z.P.; Zhang, L.; Ding, Z.Y.; Wang, Z.X.; Shi, G.Y. Improving ethanol productivity by modification of glycolytic redox factor generation in glycerol-3-phosphate dehydrogenase mutants of an industrial ethanol yeast (2011), J. Ind. Microbiol. Biotechnol., 38, 935-943.
[Arcari 1993] Arcari, P.; Russo, A.; Ianniciello, G.; Gallo, M.; Bocchini, V. Nucleotide sequence and molecular evolution of the gene coding for glyceraldehyde-3-phosphate dehydrogenase in the thermoacidophilic archaebacterium Sulfolobus solfataricus (1993), Biochem. Genet., 31, 241-252.
[Jones 1995] Jones, C.E.; Fleming, T.M.; Cowan, D.A.; Littlechild, J.A.; Piper, P.W. The phosphoglycerate kinase and glyceraldehyde-3-phosphate dehydrogenase genes from the thermophilic archaeon Sulfolobus solfataricus overlap by 8-bp. Isolation, sequencing of the genes and expression in Escherichia coli (1995), Eur. J. Biochem., 233, 800-808.
[Isupov 1999] Isupov, M.N.; Fleming, T.M.; Dalby, A.R.; Crowhurst, G.S.; Bourne, P.C.; Littlechild, J.A. Crystal structure of the glyceraldehyde-3-phosphate dehydrogenase from the hyperthermophilic archaeon Sulfolobus solfataricus (1999), J. Mol. Biol., 291, 651-660.
[Fleming 1998] Fleming, T.M.; Jones, C.E.; Piper, P.W.; Cowan, D.A.; Isupov, M.N.; Littlechild, J.A. Characterization, crystallization and preliminary X-ray investigation of glyceraldehyde-3-phosphate dehydrogenase from the hyperthermophilic archaeon Sulfolobus solfataricus (1998), Acta Crystallogr. Sect. D, 54, 671-674.
[Lee 2013] Lee, W.H.; Kim, M.D.; Jin, Y.S.; Seo, J.H. Engineering of NADPH regenerators in Escherichia coli for enhanced biotransformation (2013), Appl. Microbiol. Biotechnol., 97, 2761-2772.
[Erales 2011] Erales, J.; Mekhalfi, M.; Woudstra, M.; Gontero, B. Molecular mechanism of NADPH-glyceraldehyde-3-phosphate dehydrogenase regulation through the C-terminus of CP12 in Chlamydomonas reinhardtii (2011), Biochemistry, 50, 2881-2888.
[Matta 2010] Matta, S.K.; Agarwal, S.; Bhatnagar, R. Surface localized and extracellular glyceraldehyde-3-phosphate dehydrogenase of Bacillus anthracis is a plasminogen binding protein (2010), Biochim. Biophys. Acta, 1804, 2111-2120.
[Kouril 2013] Kouril, T.; Esser, D.; Kort J.; Westerhoff, H.V.; Siebers, B.; Snoep, J.L. Intermediate instability at high temperature leads to low pathway efficiency for an in vitro reconstituted system of gluconeogenesis in Sulfolobus solfataricus (2013), FEBS J., 280, 4666-4680.
[Ito 2012] Ito, F.; Chishiki, H.; Fushinobu, S.; Wakagi, T. Comparative analysis of two glyceraldehyde-3-phosphate dehydrogenases from a thermoacidophilic archaeon, Sulfolobus tokodaii (2012), FEBS Lett., 586, 3097-3103.
[Matsubara 2011] Matsubara, K.; Yokooji, Y.; Atomi, H.; Imanaka, T. Biochemical and genetic characterization of the three metabolic routes in Thermococcus kodakarensis linking glyceraldehyde 3-phosphate and 3-phosphoglycerate (2011), Mol. Microbiol., 81, 1300-1312.
[Yu 1994] Yu, J.P.; Ladapo, J.; Whitman, W.B. Pathway of glycogen metabolism in Methanococcus maripaludis (1994), J. Bacteriol., 176, 325-332.
[Wang 2013] Wang, Y.; San, K.Y.; Bennett, G.N. Improvement of NADPH bioavailability in Escherichia coli by replacing NAD+-dependent glyceraldehyde-3-phosphate dehydrogenase GapA with NADP+-dependent GapB from Bacillus subtilis and addition of NAD kinase (2013), J. Ind. Microbiol. Biotechnol., 40, 1449-1460 .
[Mekhalfi 2014] Mekhalfi, M.; Puppo, C.; Avilan, L.; Lebrun, R.; Mansuelle, P.; Maberly, S.C.; Gontero, B. Glyceraldehyde-3-phosphate dehydrogenase is regulated by ferredoxin-NADP reductase in the diatom Asterionella formosa (2014), New Phytol., 203, 414-423 .
[Corpas 2021] Corpas, F.J.; Gonzalez-Gordo, S.; Palma, J.M. Nitric oxide and hydrogen sulfide modulate the NADPH-generating enzymatic system in higher plants (2021), J. Exp. Bot., 72, 830-847 .
[Khan 2020] Khan, A.; Wang, Z.; Xu, K.; Li, L.; He, L.; Hu, H.; Wang, G. Validation of an enzyme-driven model explaining photosynthetic rate responses to limited nitrogen in crop plants (2020), Front. Plant Sci., 11, 533341 .